EC 2.1.1.79: cyclopropane-fatty-acyl-phospholipid synthase (BRENDA) (part 1 of 2)
Reaction: S-adenosyl-L-methionine + phospholipid olefinic fatty acid = S-adenosyl-L-homocysteine + phospholipid cyclopropane fatty acid
Class: Transferases > Transferring one-carbon groups > Methyltransferases
Synonyms: C17:cyclopropane synthase, Cfa, CFA synthase, cfaB, CFAS, CPS, CPS1, CPS2, CPS3, cyclopropane fatty acid synthase, cyclopropane fatty acid synthetase, cyclopropane fatty acyl synthase, cyclopropane synthase, cyclopropane-fatty-acyl-phospholipid synthase, SfCPA-FAS, synthetase, cyclopropane fatty acid, unsaturated-phospholipid methyltransferase
BRENDA pathways: lipid metabolism
MetaCyc pathways: cyclopropane fatty acid (CFA) biosynthesis; mycolate biosynthesis; sterculate biosynthesis

Protein:
- Clostridium butyricum, Serratia marcescens, Escherichia coli, Lactiplantibacillus plantarum, Sterculia foetida, Pseudomonas putida, Pseudomonas putida KT 2240, Lactococcus lactis, Lactococcus lactis MG1363, Sinorhizobium meliloti, Sinorhizobium meliloti RmP110, Gossypium hirsutum, Limosilactobacillus reuteri, Limosilactobacillus reuteri ATCC PTA 6475, Brucella abortus, Brucella abortus 2308 NalR, Oenococcus oeni, Lacticaseibacillus casei, Lacticaseibacillus casei ATCC 334, Leishmania mexicana, Leishmania mexicana M379, Helicobacter pylori, Helicobacter pylori 26695 [Zalkin 1963, Chung 1964, Grogan 1984, Smith 1980a, Smith 1980b, Taylor 1979, Chang 2000, Bao 2002, Bao 2003, Iwig 2004, Molitor 2003, Courtois 2004, Munoz-Rojas 2006, Courtois 2005, Guianvarch 2006, Budin-Verneuil 2005, Iwig 2005, Guianvarch 2008, Saborido Basconcillo 2009, Guangqi 2010, Yu 2011, Jones 2011, Palacios-Chaves 2012, To 2015, Broadbent 2014]
- further papers [Yu 2014, Xu 2018, Jiang 2019]
- B; Escherichia coli, Escherichia coli B / ATCC 11303 [Taylor 1981]
- BL21 transformed with plasmid pAYW58; Escherichia coli [Wang 1992]
- clone JPCM5 MCAN/ES/98/LLM-877; Leishmania infantum [Oyola 2012]
- moderately-halophilic; Eubacterium HX [Kuchta 1994]
- serovar typhimurium; Salmonella enterica [Kim 2005]
- strain ATCC BAA-1163, formerly Oenococcus oeni strain IOB 8413; Oenococcus oeni [Grandvalet 2008]
- strains K12 and LM-5005; Escherichia coli [Rosenthal 2008]
- cfa (P0A9H7); Escherichia coli [E 2013, Peng 2019]
- LBA1274 (Q5FJM0); Lactobacillus acidophilus, Lactobacillus acidophilus NCFM [Ma 2019]

Reaction and mechanism:
- S-adenosyl-L-methionine + phospholipid olefinic fatty acid = S-adenosyl-L-homocysteine + phospholipid cyclopropane fatty acid (both chemical steps of the enzymatic cyclopropanation, the methyl addition onto the double bond and the deprotonation step, are rate determining); Escherichia coli [Guangqi 2010]

Natural substrates and products:
- growth conditions that result in an increase in the relative amount of C17:cyclopropane fatty acid yield better survival after lyophilization; Pseudomonas putida, Pseudomonas putida KT 2240 [Munoz-Rojas 2006]
- S-adenosyl-L-methionine + phospholipid olefinic fatty acid -> S-adenosyl-L-homocysteine + phospholipid cyclopropane fatty acid; Oenococcus oeni, Escherichia coli, Lacticaseibacillus casei, Lacticaseibacillus casei ATCC 334, Leishmania infantum, Leishmania mexicana, Leishmania mexicana M379, Helicobacter pylori, Helicobacter pylori 26695, Lactobacillus acidophilus, Lactobacillus acidophilus NCFM [To 2015, E 2013, Broadbent 2014, Oyola 2012, Peng 2019, Xu 2018, Jiang 2019, Ma 2019]
- S-adenosyl-L-methionine + phospholipid olefinic fatty acid -> S-adenosyl-L-homocysteine + phospholipid cyclopropane fatty acid (S-adenosylmethionine levels in conjugation with cyclopropane fatty acid synthase activities regulates cyclopropane fatty acid synthesis in Lactobacillus plantarum); Lactiplantibacillus plantarum [Smith 1980b]
- S-adenosyl-L-methionine + phospholipid olefinic fatty acid -> S-adenosyl-L-homocysteine + phospholipid cyclopropane fatty acid (increase in expression of CFA synthase at early stationary phase is due to the alternative sigma factor RpoS); Salmonella enterica [Kim 2005]
- S-adenosyl-L-methionine + phospholipid olefinic fatty acid -> S-adenosyl-L-homocysteine + phospholipid cyclopropane fatty acid (increased level of cyclopropane fatty acid synthase activity as bacterial cultures enter stationary phase is transient, activity quickly declines to the basal level, the loss of activity is due to proteolytic degradation dependent on expression of the heat shock regulon); Escherichia coli [Chang 2000]
- S-adenosyl-L-methionine + phospholipid olefinic fatty acid -> S-adenosyl-L-homocysteine + phospholipid cyclopropane fatty acid (methylation of unsaturated fatty acid moieties of phospholipids in the phospholipid bilayer); Escherichia coli [Taylor 1979]
- S-adenosyl-L-methionine + phospholipid olefinic fatty acid -> S-adenosyl-L-homocysteine + phospholipid cyclopropane fatty acid (the cfa locus is an essential component of the acid stress response of Lactococcus lactis MG1363); Lactococcus lactis, Lactococcus lactis MG1363 [Budin-Verneuil 2005]
- S-adenosyl-L-methionine + phospholipid olefinic fatty acid -> S-adenosyl-L-homocysteine + phospholipid cyclopropane fatty acid (the enzyme acts on sn-2 of phospholipids); Escherichia coli [Yu 2014]

Substrates and products:
- cyclopropanation occurs in the sn-1 and sn-2 positions in lipids, cyclopropanation of phosphatidylcholines and sulfoquinovosyldiacylglycerols occurs more extensively with acidity than with phosphate starvation; Sinorhizobium meliloti, Sinorhizobium meliloti RmP110 [Saborido Basconcillo 2009]
- S-adenosyl-L-homocysteine + phosphatidylcholine -> S-adenosyl-L-homocysteine + ? (addition of the methylene group to oleic acid occurs at the sn-1 position); Sterculia foetida [Bao 2003]
- S-adenosyl-L-homocysteine + phosphatidylcholine -> S-adenosyl-L-homocysteine + ? (phosphatidylcholine is not a substrate); Clostridium butyricum [Chung 1964]
- S-adenosyl-L-methionine + 1-stearoyl-2-oleoyl-sn-glycero-3-[phospho-rac-(1-glycerol)] -> S-adenosyl-L-homocysteine + 1-stearoyl-2-dihydrosterculoyl-sn-glycero-3-[phospho-rac-(1-glycerol)] (reaction takes place via methyl transfer followed by proton loss, rather than by processes that are initiated by proton abstraction from S-adenosyl-L-methionine. Methyl transfer takes place via a tight SN2 transition state); Escherichia coli [Iwig 2004]
- S-adenosyl-L-methionine + cardiolipin -> S-adenosyl-L-homocysteine + ?; Escherichia coli [Taylor 1979]
- S-adenosyl-L-methionine + oleate -> S-adenosyl-L-homocysteine + dihydrosterculate; Sterculia foetida [Bao 2002, Bao 2003]
- S-adenosyl-L-methionine + oleic acid -> S-adenosyl-L-homocysteine + dihydrosterculic acid; Limosilactobacillus reuteri, Limosilactobacillus reuteri ATCC PTA 6475 [Jones 2011]
- S-adenosyl-L-methionine + phosphatidylcholine -> ? (the enzyme acts primarily on the sn-1 position of + phosphatidylcholine); Escherichia coli [Yu 2014]
- S-adenosyl-L-methionine + phosphatidylethanolamine -> S-adenosyl-L-homocysteine + ?; Clostridium butyricum, Escherichia coli [Chung 1964, Taylor 1979]
- S-adenosyl-L-methionine + phosphatidylglycerol -> S-adenosyl-L-homocysteine + ?; Escherichia coli [Taylor 1979]
- S-adenosyl-L-methionine + phospholipid olefinic fatty acid -> S-adenosyl-L-homocysteine + phospholipid cyclopropane fatty acid; Clostridium butyricum, Escherichia coli, Escherichia coli B / ATCC 11303, Lactiplantibacillus plantarum, Eubacterium HX, Sterculia foetida, Brucella abortus, Brucella abortus 2308 NalR [Chung 1964, Taylor 1981, Wang 1992, Grogan 1984, Smith 1980a, Smith 1980b, Chang 2000, Kuchta 1994, Bao 2003, Courtois 2005, Guianvarch 2006, Iwig 2005, Guangqi 2010, Palacios-Chaves 2012]
- S-adenosyl-L-methionine + phospholipid olefinic fatty acid -> S-adenosyl-L-homocysteine + phospholipid cyclopropane fatty acid (Serratia marcescens contains endogenous lipid substrates which cannot be removed or replaced by simple manipulations; product: phosphatidylethanolamine which contains cyclopropane fatty acids); Serratia marcescens [Zalkin 1963]
- S-adenosyl-L-methionine + phospholipid olefinic fatty acid -> S-adenosyl-L-homocysteine + phospholipid cyclopropane fatty acid (addition of a methylene group from S-adenosylmethionine to the cis-double bond of monoenoic phospholipid-bound fatty acids); Sterculia foetida [Bao 2002]
- S-adenosyl-L-methionine + phospholipid olefinic fatty acid -> S-adenosyl-L-homocysteine + phospholipid cyclopropane fatty acid (product: no exchange of the cylopropane methylene protons with the solvent during catalysis. There is a significant intermolecular primary tritium kinetic isotope effect consistent with a partially rate determining deprotonation step); Escherichia coli [Guangqi 2010]
- S-adenosyl-L-methionine + phospholipid olefinic fatty acid -> S-adenosyl-L-homocysteine + phospholipid cyclopropane fatty acid (product: phosphatidylethanolamine which contains cyclopropane fatty acids); Clostridium butyricum [Zalkin 1963]
- S-adenosyl-L-methionine + phospholipid olefinic fatty acid -> S-adenosyl-L-homocysteine + phospholipid cyclopropane fatty acid (reaction is not affected by the order-disorder state of the lipid substrate); Escherichia coli [Taylor 1979]
- S-adenosyl-L-methionine + phospholipids -> S-adenosyl-L-homocysteine + phospholipid + cyclopropane fatty acid; Escherichia coli [Guianvarch 2008]
- S-adenosyl-L-methionine + plasmenylethanolamine -> S-adenosyl-L-homocysteine + plasmenylethanolamine cyclopropane fatty acid; Leishmania mexicana, Leishmania mexicana M379 [Xu 2018]
- S-adenosyl-L-methionine + triacylglycerol -> ?; Escherichia coli [Yu 2014]
- S-adenosyl-L-methionine + vaccenic acid -> S-adenosyl-L-homocysteine + lactobacillic acid; Limosilactobacillus reuteri, Limosilactobacillus reuteri ATCC PTA 6475 [Jones 2011]
- Se-adenosyl-L-selenomethionine + 1-stearoyl-2-oleoyl-sn-glycero-3-[phospho-rac-(1-glycerol)] -> Se-adenosyl-L-selenohomocysteine + 1-stearoyl-2-dihydrosterculoyl-sn-glycero-3-[phospho-rac-(1-glycerol)]; Escherichia coli [Iwig 2004]
- Te-adenosyl-L-telluromethionine + 1-stearoyl-2-oleoyl-sn-glycero-3-[phospho-rac-(1-glycerol)] -> Te-adenosyl-L-tellurohomocysteine + 1-stearoyl-2-dihydrosterculoyl-sn-glycero-3-[phospho-rac-(1-glycerol)]; Escherichia coli [Iwig 2004]

Activators (+):
- bicarbonate (required. CFA synthase isolated and assayed in potassium bicarbonate buffer displayes more than 3-fold higher activity than in HEPES buffer); Escherichia coli [Iwig 2005]
- glycinebetaine (activity is extremely low in vitro in 100 mM buffers, 100fold stimulation by exogenous addition of 2-3 M glycinebetaine); Eubacterium HX [Kuchta 1994]
- oleoyl-CoA (0.02-0.05 mM, enhances activity about 2fold); Sterculia foetida [Bao 2002]
- sodium lauryl sulfate (stimulates); Clostridium butyricum [Chung 1964]

Inhibitors (-):
- identification of new inhibitors of Escherichia coli cyclopropane fatty acid synthase using a colorimetric assay; Escherichia coli [Guianvarch 2006]
- (12aS,12bS)-7-fluoro-2,3,5,12,12a,12b-hexahydro-1H,4H-11-oxa-3a,9b-diazabenzo[a]naphtho[2,1,8-cde]azulene; Escherichia coli [Guianvarch 2008]
- (1R,7aR)-hexahydro-1H-pyrrolizin-1-ylmethyl 4-hydroxy-3,5-dimethoxybenzoate; Escherichia coli [Guianvarch 2008]
- 1,2,5-trimethyl-2,3,4,6-tetrahydro-1H-pyrido[4,3-b]carbazole; Escherichia coli [Guianvarch 2008]
- 2,5,11-trimethyl-2,3,4,6-tetrahydro-1H-pyrido[4,3-b]carbazole; Escherichia coli [Guianvarch 2008]
- 3-palmitoyl-2-(9/10-epoxyoleoyl)phosphatidylethanolamine; Escherichia coli [Molitor 2003]
- 3-palmitoyl-2-(9/10-fluorooleoyl)phosphatidyl ethanolamine; Escherichia coli [Molitor 2003]
- 3beta,5alpha-17a-aza-D-homoandrostan-3-ol; Escherichia coli [Guianvarch 2008]
- 5'-S-[2-(decylamino)ethyl]-5'-thioadenosine; Escherichia coli [Guianvarch 2006]
- 5'-S-[2-(decylamino)ethyl]-5'-thioadenosine (this compound is also found to completely inhibit cyclopropanation of the phospholipids in growing Escherichia coli cells in vivo, at 0.15 mM); Escherichia coli [Guianvarch 2008]
- 5,5'-dithiobis(2-nitrobenzoic acid); Escherichia coli [Taylor 1981]
- 5,5'-dithiobis(2-nitrobenzoic acid) (reversed by addition of dithiothreitol); Escherichia coli [Taylor 1979]
- 5,5'-dithiobis-(2-nitrobenzoic acid) (substrate does not protect against inactivation); Escherichia coli [Courtois 2004]
- 9-methoxy-1,2,5-trimethyl-2,3,4,6-tetrahydro-1H-pyrido[4,3-b]carbazole; Escherichia coli [Guianvarch 2008]
- A9145C; Escherichia coli [Wang 1992]
- A9145C (linear competitive); Lactiplantibacillus plantarum [Smith 1980a]
- Borate (competitive); Escherichia coli [Iwig 2005]
- Cutsum; Clostridium butyricum [Chung 1964]
- dioctylamine; Escherichia coli [Guianvarch 2008]
- dioctylamine (substrate mimic); Helicobacter pylori [Jiang 2019]
- hexadecyltrimethylammonium bromide; Clostridium butyricum [Chung 1964]
- N,N,N-trimethylhexadecan-1-aminium bromide; Escherichia coli [Guianvarch 2006]
- N-Butylmaleimide; Escherichia coli [Wang 1992]
- N-decyl-N,N-dimethyldecan-1-aminium bromide; Escherichia coli [Guianvarch 2006]
- N-Heptylmaleimide; Escherichia coli [Wang 1992]
- N-hexylhexan-1-amine; Escherichia coli [Guianvarch 2006]
- N-Hexylmaleimide; Escherichia coli [Wang 1992]
- N-octyloctan-1-amine; Escherichia coli [Guianvarch 2006]
- N-Pentylmaleimide; Escherichia coli [Wang 1992]
- NaCl (1 M, 97% inhibition); Eubacterium HX [Kuchta 1994]
- NEM; Escherichia coli [Taylor 1981, Wang 1992, Taylor 1979]
- oleoyl-CoA (above 0.05 M); Sterculia foetida [Bao 2002]
- p-hydroxymercuribenzoate; Serratia marcescens, Escherichia coli [Zalkin 1963, Taylor 1981, Taylor 1979]
- phosphatidylcholine; Clostridium butyricum [Chung 1964]
- S-adenosylhomocysteine; Escherichia coli [Taylor 1981, Taylor 1979]
- S-adenosylhomocysteine (product inhibition); Escherichia coli [Wang 1992]
- sinefungin; Escherichia coli [Wang 1992, Guianvarch 2006, Guianvarch 2008]
- sinefungin (linear competitiove); Lactiplantibacillus plantarum [Smith 1980a]
- sorbitol monolaurate ester; Escherichia coli [Taylor 1981]
- sorbitol monooleate ester; Escherichia coli [Taylor 1981]
- Tween 80; Clostridium butyricum [Chung 1964]
- vinylfluorine; Escherichia coli [Molitor 2003]

Ki:
- 0.000011 mM for A9145C; Lactiplantibacillus plantarum [Smith 1980a]
- 0.00013 mM for dioctylamine (competitive inhibitor with respect to phospholipids); Escherichia coli [Guianvarch 2008]
- 0.00022 mM for sinefungin; Lactiplantibacillus plantarum [Smith 1980a]
- 0.00026 mM for dioctylamine (uncompetitive inhibitor with respect to S-adenosyl-L-methionine); Escherichia coli [Guianvarch 2008]
- 0.0005 mM for sinefungin (competitive inhibitor with respect to S-adenosyl-L-methionine); Escherichia coli [Guianvarch 2008]
- 0.001 mM for A9145C; Escherichia coli [Wang 1992]
- 0.0011 mM for (12aS,12bS)-7-fluoro-2,3,5,12,12a,12b-hexahydro-1H,4H-11-oxa-3a,9b-diazabenzo[a]naphtho[2,1,8-cde]azulene (inhibits CAFS in a mixed-type fashion with respect to phospholipids); Escherichia coli [Guianvarch 2008]
- 0.0014 mM for (12aS,12bS)-7-fluoro-2,3,5,12,12a,12b-hexahydro-1H,4H-11-oxa-3a,9b-diazabenzo[a]naphtho[2,1,8-cde]azulene (inhibits the CFAS non-competitively with respect to AdoMet); Escherichia coli [Guianvarch 2008]
- 0.004 mM for N-octyloctan-1-amine (37°C, pH 7.4); Escherichia coli [Guianvarch 2006]
- 0.006 mM for 5'-S-[2-(decylamino)ethyl]-5'-thioadenosine (apparent inhibition constant when the phospholipids are the variable substrates. Noncompetitive inhibitor with respect to both substrates); Escherichia coli [Guianvarch 2008]
- 0.0072 mM for sinefungin (non-competitive inhibitor with respect to the phospholipids); Escherichia coli [Guianvarch 2008]
- 0.01 mM for N-hexylhexan-1-amine (37°C, pH 7.4); Escherichia coli [Guianvarch 2006]
- 0.011 mM for 5'-S-[2-(decylamino)ethyl]-5'-thioadenosine (37°C, pH 7.4); Escherichia coli [Guianvarch 2006]
- 0.011 mM for N-decyl-N,N-dimethyldecan-1-aminium bromide (37°C, pH 7.4); Escherichia coli [Guianvarch 2006]
- 0.016 mM for 5'-S-[2-(decylamino)ethyl]-5'-thioadenosine (apparent inhibition constant when S-adenosyl-L-methionine is the variable substrates. Noncompetitive inhibitor with respect to both substrates); Escherichia coli [Guianvarch 2008]
- 0.037 mM for N,N,N-trimethylhexadecan-1-aminium bromide (37°C, pH 7.4); Escherichia coli [Guianvarch 2006]
- 0.22 mM for S-adenosylhomocysteine; Escherichia coli [Taylor 1981, Taylor 1979]
- 2.02 mM for Borate; Escherichia coli [Iwig 2005]

IC50:
- 0.001 mM for 9-methoxy-1,2,5-trimethyl-2,3,4,6-tetrahydro-1H-pyrido[4,3-b]carbazole; Escherichia coli [Guianvarch 2008]
- 0.004 mM for 1,2,5-trimethyl-2,3,4,6-tetrahydro-1H-pyrido[4,3-b]carbazole; Escherichia coli [Guianvarch 2008]
- 0.004 mM for dioctylamine; Escherichia coli [Guianvarch 2008]
- 0.005 mM for 2,5,11-trimethyl-2,3,4,6-tetrahydro-1H-pyrido[4,3-b]carbazole; Escherichia coli [Guianvarch 2008]
- 0.007 mM for (12aS,12bS)-7-fluoro-2,3,5,12,12a,12b-hexahydro-1H,4H-11-oxa-3a,9b-diazabenzo[a]naphtho[2,1,8-cde]azulene; Escherichia coli [Guianvarch 2008]
- 0.009 mM for 3beta,5alpha-17a-aza-D-homoandrostan-3-ol; Escherichia coli [Guianvarch 2008]
- 0.009 mM for sinefungin; Escherichia coli [Guianvarch 2008]
- 0.01 mM for (1R,7aR)-hexahydro-1H-pyrrolizin-1-ylmethyl 4-hydroxy-3,5-dimethoxybenzoate; Escherichia coli [Guianvarch 2008]
- 0.01 mM for 5'-S-[2-(decylamino)ethyl]-5'-thioadenosine; Escherichia coli [Guianvarch 2008]
- 0.01 mM for sinefungin (37°C, pH 7.4); Escherichia coli [Guianvarch 2006]
- 0.06381 mM for dioctylamine (at pH 7.5 and 37°C); Helicobacter pylori [Jiang 2019]

KM:
- Km (phospholipids): 0.5 mg/ml. Since a mixture of phospholipids prepared from an Escherichia coli K12 strain is used, the Km constant is only an apparent constant given in mg/mL unit rather than molar unit; Escherichia coli [Guianvarch 2008]
- 0.02 mM for S-adenosylmethionine (in cell-free extract); Sterculia foetida [Bao 2002]
- 0.0564 mM for Se-adenosyl-L-selenomethionine; Escherichia coli [Iwig 2004]
- 0.057 mM for S-adenosyl-L-methionine; Clostridium butyricum [Chung 1964]
- 0.07 mM for S-adenosyl-L-methionine (37°C, pH 8.0, wild-type enzyme); Escherichia coli [Courtois 2005]
- 0.0705 mM for S-adenosyl-L-methionine (purification buffer/assay buffer: KHCO3/HEPES); Escherichia coli [Iwig 2005]
- 0.0716 mM for S-adenosyl-L-methionine (purification buffer/assay buffer: HEPES/KHCO3); Escherichia coli [Iwig 2005]
- 0.073 mM for S-adenosyl-L-methionine (mutant enzyme C176S); Escherichia coli [Courtois 2004]
- 0.075 mM for S-adenosyl-L-methionine (37°C, pH 8.0, mutant enzyme C139S); Escherichia coli [Courtois 2005]
- 0.078 mM for S-adenosyl-L-methionine (37°C, pH 8.0, mutant enzyme H266A); Escherichia coli [Courtois 2005]
- 0.08 mM for S-adenosyl-L-methionine; Escherichia coli [Guianvarch 2008]
- 0.08 mM for S-adenosyl-L-methionine (37°C, pH 7.4); Escherichia coli [Guianvarch 2006]
- 0.088 mM for S-adenosyl-L-methionine (mutant enzyme C139S); Escherichia coli [Courtois 2004]
- 0.0887 mM for S-adenosyl-L-methionine (purification buffer/assay buffer: HEPES/HEPES); Escherichia coli [Iwig 2005]
- 0.0894 mM for S-adenosyl-L-methionine; Escherichia coli [Iwig 2004]
- 0.09 mM for S-adenosyl-L-methionine; Escherichia coli [Taylor 1981, Taylor 1979]
- 0.09 mM for S-adenosyl-L-methionine (wild-type enzyme); Escherichia coli [Courtois 2004]
- 0.092 mM for S-adenosyl-L-methionine (with Tris/NaHCO3, at pH 8.0 and 37°C); Lactobacillus acidophilus [Ma 2019]
- 0.0997 mM for S-adenosyl-L-methionine (purification buffer/assay buffer: KHCO3/KHCO3); Escherichia coli [Iwig 2005]
- 0.105 mM for S-adenosyl-L-methionine (mutant enzyme C354S); Escherichia coli [Courtois 2004]
- 0.113 mM for S-adenosyl-L-methionine (with Tris, at pH 8.0 and 37°C); Lactobacillus acidophilus [Ma 2019]
- 0.53 mM for phosphatidylethanolamine; Clostridium butyricum [Chung 1964]
- 0.74 mM for Te-adenosyl-L-telluromethionine; Escherichia coli [Iwig 2004]
- 2.6 mM for S-adenosyl-L-methionine (at pH 5.6 and 35°C); Oenococcus oeni [To 2015]

kcat:
- 0.0025 s-1 for S-adenosyl-L-methionine (37°C, pH 8.0, mutant enzyme H266A); Escherichia coli [Courtois 2005]
- 0.0142 s-1 for S-adenosyl-L-methionine (37°C, pH 8.0, mutant enzyme C139S); Escherichia coli [Courtois 2005]
- 0.042 s-1 for S-adenosyl-L-methionine (37°C, pH 8.0, wild-type enzyme); Escherichia coli [Courtois 2005]
- 0.048 s-1 for S-adenosyl-L-methionine (with Tris, at pH 8.0 and 37°C); Lactobacillus acidophilus [Ma 2019]
- 0.06 s-1 for Te-adenosyl-L-telluromethionine; Escherichia coli [Iwig 2004]
- 0.067 s-1 for S-adenosyl-L-methionine (37°C, pH 7.4); Escherichia coli [Guianvarch 2006]
- 0.071 s-1 for S-adenosyl-L-methionine (with Tris/NaHCO3, at pH 8.0 and 37°C); Lactobacillus acidophilus [Ma 2019]
- 0.12 s-1 for S-adenosyl-L-methionine; Escherichia coli [Iwig 2004]
- 0.217 s-1 for Se-adenosyl-L-selenomethionine; Escherichia coli [Iwig 2004]
- 0.3 s-1 for S-adenosyl-L-methionine (mutant enzyme C139S); Escherichia coli [Courtois 2004]
- 1.6 s-1 for S-adenosyl-L-methionine (mutant enzyme C354S); Escherichia coli [Courtois 2004]
- 100 s-1 for S-adenosyl-L-methionine (at pH 5.6 and 35°C); Oenococcus oeni [To 2015]
- 2.2 s-1 for S-adenosyl-L-methionine (wild-type enzyme); Escherichia coli [Courtois 2004]
- 2.7 s-1 for S-adenosyl-L-methionine (mutant enzyme C176S); Escherichia coli [Courtois 2004]

kcat/KM:
- 0.43 mM-1 s-1 for S-adenosyl-L-methionine (with Tris, at pH 8.0 and 37°C); Lactobacillus acidophilus [Ma 2019]
- 0.77 mM-1 s-1 for S-adenosyl-L-methionine (with Tris/NaHCO3, at pH 8.0 and 37°C); Lactobacillus acidophilus [Ma 2019]

Specific activity:
- 0.00000113 µmol/min/mg; Escherichia coli [Taylor 1979]
- 0.05 µmol/min/mg; Escherichia coli [Courtois 2004]

Function:
- malfunction (enzyme deficiency does not alter the ability of Brucella abortus to multiply in RAW 264.7 macrophages and in mice); Brucella abortus [Palacios-Chaves 2012]
- malfunction (enzyme inhibition results into sensitivity to acid stress, increased antibiotic susceptibility, and attenuated abilities to avoid macrophage killing and to colonize mouse stomachs); Helicobacter pylori [Jiang 2019]
- malfunction (enzyme loss does not affect extracellular parasite growth, phagocytosis or early survival in macrophages, however, membrane transporter activity is defective and the null parasites are more resistant to oxidative stress); Leishmania infantum [Oyola 2012]
- malfunction (mutants defective in cyclopropane fatty acid synthase are unable to suppress tumor necrosis factor production); Limosilactobacillus reuteri [Jones 2011]
- metabolism (the enzyme activity is involved in the significant increase in lactic acid yield observed with wild type Lactobacillus casei at pH 3.8); Lacticaseibacillus casei [Broadbent 2014]
- physiological function (cfa2 is required for the cyclopropanation of phospholipids and of non phosphorus-containing lipids, neither cfa1 nor cfa2 is required for symbiotic nitrogen fixation); Sinorhizobium meliloti [Saborido Basconcillo 2009]
- physiological function (in cotton, isoform CPS1 and CPS2 gene expression correlates with the total cyclic fatty acid content in roots, stems and seeds); Gossypium hirsutum [Yu 2011]
- physiological function (proper enzyme expression is vital for an optimal response to environmental stress like acidic or nutrient-limiting conditions in Leishmania mexicana); Leishmania mexicana [Xu 2018]
- physiological function (the enzyme is required for acid resistance, antibiotic resistance, intracellular survival and mouse gastric colonization, and cell membrane integrity); Helicobacter pylori [Jiang 2019]
- physiological function (the enzyme is useful for survival extracellularly, thus facilitating persistence in contaminated materials and transmission to new hosts); Brucella abortus [Palacios-Chaves 2012]
- physiological function (the enzyme suppresses tumor necrosis factor production by activated THP-1 human monocytoid cells); Limosilactobacillus reuteri [Jones 2011]

References:
[Zalkin 1963] Zalkin, H.; Law, J.H.; Goldfine, H. Enzymic synthesis of cyclopropane fatty acids catalyzed by bacterial extracts (1963), J. Biol. Chem., 238, 1242-1248.
[Chung 1964] Chung, A.E.; Law, J.H. Cyclopropane fatty acid synthetase: partial purification and properties (1964), Biochemistry, 3, 967-974.
[Taylor 1981] Taylor, F.R.; Grogan, D.W.; Cronan, J.E. Cyclopropane fatty acid synthase from Escherichia coli (1981), Methods Enzymol., 71, 133-139.
[Wang 1992] Wang, A.Y.; Grogan, D.W.; Cronan, J.E. Cyclopropane fatty acid synthase of Escherichia coli: deduced amino acid sequence, purification, and studies of the enzyme active site (1992), Biochemistry, 31, 11020-11028.
[Grogan 1984] Grogan, D.W.; Cronan, J.E. Cloning and manipulation of the Escherichia coli cyclopropane fatty acid synthase gene: physiological aspects of enzyme overproduction (1984), J. Bacteriol., 158, 286-295.
[Smith 1980a] Smith, D.D.; Norton, S.J. Inhibition of cyclopropane fatty acid synthase by sinefungin and A9145C (1980), Biochem. Biophys. Res. Commun., 94, 1458-1462.
[Smith 1980b] Smith, D.D.; Norton, S.J. S-Adenosylmethionine, cyclopropane fatty acid synthase, and the production of lactobacillic acid in Lactobacillus plantarum (1980), Arch. Biochem. Biophys., 205, 564-570.
[Taylor 1979] Taylor, F.R.; Cronan, J.E. Cyclopropane fatty acid synthase of Escherichia coli. Stabilization, purification, and interaction with phospholipid vesicles (1979), Biochemistry, 18, 3292-3300.
[Chang 2000] Chang, Y.Y.; Eichel, J.; Cronan, J.E., Jr. Metabolic instability of Escherichia coli cyclopropane fatty acid synthase is due to RpoH-dependent proteolysis (2000), J. Bacteriol., 182, 4288-4294.
[Kuchta 1994] Kuchta, T.; Russell, N. Glycinebetaine stimulates, but NaCl inhibits, fatty acid biosynthesis in the moderately halophilic eubacterium HX (1994), Arch. Microbiol., 161, 234-238.
[Bao 2002] Bao, X.; Katz, S.; Pollard, M.; Ohlrogge, J. Carbocyclic fatty acids in plants: biochemical and molecular genetic characterization of cyclopropane fatty acid synthesis of Sterculia foetida (2002), Proc. Natl. Acad. Sci. USA, 99, 7172-7177.
[Bao 2003] Bao, X.; Thelen, J.J.; Bonaventure, G.; Ohlrogge, J.B. Characterization of cyclopropane fatty acid synthase from Sterculia foetida (2003), J. Biol. Chem., 31, 1-36.
[Iwig 2004] Iwig, D.F.; Grippe, A.T.; McIntyre, T.A.; Booker, S.J. Isotope and elemental effects indicate a rate-limiting methyl transfer as the initial step in the reaction catalyzed by Escherichia coli cyclopropane fatty acid synthase (2004), Biochemistry, 43, 13510-13524.
[Molitor 2003] Molitor, E.J.; Paschal, B.M.; Liu, H.w. Cyclopropane fatty acid synthase from Escherichia coli: Enzyme purification and inhibition by vinylfluorine and epoxide-containing substrate analogues (2003), ChemBioChem, 4, 1352-1356.
[Courtois 2004] Courtois, F.; Guerard, C.; Thomas, X.; Ploux, O. Escherichia coli cyclopropane fatty acid synthase (2004), Eur. J. Biochem., 271, 4769-4778.
[Kim 2005] Kim, B.H.; Kim, S.; Kim, H.G.; Lee, J.; Lee, I.S.; Park, Y.K. The formation of cyclopropane fatty acids in Salmonella enterica serovar Typhimurium (2005), Microbiology, 151, 209-218.
[Munoz-Rojas 2006] Munoz-Rojas, J.; Bernal, P.; Duque, E.; Godoy, P.; Segura, A.; Ramos, J.L. Involvement of cyclopropane fatty acids in the response of Pseudomonas putida KT2440 to freeze-drying (2006), Appl. Environ. Microbiol., 72, 472-477.
[Courtois 2005] Courtois, F.; Ploux, O. Escherichia coli cyclopropane fatty acid synthase: is a bound bicarbonate ion the active-site base? (2005), Biochemistry, 44, 13583-13590.
[Guianvarch 2006] Guianvarch, D.; Drujon, T.; Leang, T.E.; Courtois, F.; Ploux, O. Identification of new inhibitors of E. coli cyclopropane fatty acid synthase using a colorimetric assay (2006), Biochim. Biophys. Acta, 1764, 1381-1388.
[Budin-Verneuil 2005] Budin-Verneuil, A.; Maguin, E.; Auffray, Y.; Ehrlich, S.D.; Pichereau, V. Transcriptional analysis of the cyclopropane fatty acid synthase gene of Lactococcus lactis MG1363 at low pH (2005), FEMS Microbiol. Lett., 250, 189-194.
[Iwig 2005] Iwig, D.F.; Uchida, A.; Stromberg, J.A.; Booker, S.J. The activity of Escherichia coli cyclopropane fatty acid synthase depends on the presence of bicarbonate (2005), J. Am. Chem. Soc., 127, 11612-11613.
[Guianvarch 2008] Guianvarch, D.; Guangqi E, D.; Drujon, T.; Rey, C.; Wang, Q.; Ploux, O. Identification of inhibitors of the E. coli cyclopropane fatty acid synthase from the screening of a chemical library: In vitro and in vivo studies (2008), Biochim. Biophys. Acta, 1784, 1652-1658.
[Grandvalet 2008] Grandvalet, C.; Assad-Garcia, J.S.; Chu-Ky, S.; Tollot, M.; Guzzo, J.; Gresti, J.; Tourdot-Marechal, R. Changes in membrane lipid composition in ethanol- and acid-adapted Oenococcus oeni cells: characterization of the cfa gene by heterologous complementation (2008), Microbiology, 154, 2611-2619.
[Saborido Basconcillo 2009] Saborido Basconcillo, L.; Zaheer, R.; Finan, T.M.; McCarry, B.E. Cyclopropane fatty acyl synthase in Sinorhizobium meliloti (2009), Microbiology, 155, 373-385.
[Rosenthal 2008] Rosenthal, A.Z.; Kim, Y.; Gralla, J.D. Regulation of transcription by acetate in Escherichia coli: in vivo and in vitro comparisons (2008), Mol. Microbiol., 68, 907-917.
[Guangqi 2010] Guangqi, E.; Lesage, D.; Ploux, O. Insight into the reaction mechanism of the Escherichia coli cyclopropane fatty acid synthase: isotope exchange and kinetic isotope effects (2010), Biochimie, 92, 1454-1457.
[Yu 2011] Yu, X.H.; Rawat, R.; Shanklin, J. Characterization and analysis of the cotton cyclopropane fatty acid synthase family and their contribution to cyclopropane fatty acid synthesis (2011), BMC Plant Biol., 11, 97.
[Jones 2011] Jones, S.E.; Whitehead, K.; Saulnier, D.; Thomas, C.M.; Versalovic, J.; Britton, R.A. Cyclopropane fatty acid synthase mutants of probiotic human-derived Lactobacillus reuteri are defective in TNF inhibition (2011), Gut Microbes, 2, 69-79.
[Palacios-Chaves 2012] Palacios-Chaves, L.; Zuniga-Ripa, A.; Gutierrez, A.; Gil-Ramirez, Y.; Conde-Alvarez, R.; Moriyon, I.; Iriarte, M. Identification and functional analysis of the cyclopropane fatty acid synthase of Brucella abortus (2012), Microbiology, 158, 1037-1044.
[To 2015] To, T.M.; Grandvalet, C.; Alexandre, H.; Tourdot-Marechal, R. Cyclopropane fatty acid synthase from Oenococcus oeni: expression in Lactococcus lactis subsp. cremoris and biochemical characterization (2015), Arch. Microbiol., 197, 1063-1074.
[E 2013] E, G.; Drujon, T.; Correia, I.; Ploux, O.; Guianvarch, D. An active site mutant of Escherichia coli cyclopropane fatty acid synthase forms new non-natural fatty acids providing insights on the mechanism of the enzymatic reaction (2013), Biochimie, 95, 2336-2344.
[Broadbent 2014] Broadbent, J.R.; Oberg, T.S.; Hughes, J.E.; Ward, R.E.; Brighton, C.; Welker, D.L.; Steele, J.L. Influence of polysorbate 80 and cyclopropane fatty acid synthase activity on lactic acid production by Lactobacillus casei ATCC 334 at low pH (2014), J. Ind. Microbiol. Biotechnol., 41, 545-553.
[Yu 2014] Yu, X.H.; Prakash, R.R.; Sweet, M.; Shanklin, J. Coexpressing Escherichia coli cyclopropane synthase with Sterculia foetida lysophosphatidic acid acyltransferase enhances cyclopropane fatty acid accumulation (2014), Plant Physiol., 164, 455-465.
[Oyola 2012] Oyola, S.O.; Evans, K.J.; Smith, T.K.; Smith, B.A.; Hilley, J.D.; Mottram, J.C.; Kaye, P.M.; Smith, D.F. Functional analysis of Leishmania cyclopropane fatty acid synthetase (2012), PLoS ONE, 7, e51300.
[Peng 2019] Peng, H.; He, L.; Haritos, V.S. Enhanced production of high-value cyclopropane fatty acid in yeast engineered for increased lipid synthesis and accumulation (2019), Biotechnol. J., 14, e1800487 .
[Xu 2018] Xu, W.; Mukherjee, S.; Ning, Y.; Hsu, F.F.; Zhang, K. Cyclopropane fatty acid synthesis affects cell shape and acid resistance in Leishmania mexicana (2018), Int. J. Parasitol., 48, 245-256 .
[Jiang 2019] Jiang, X.; Duan, Y.; Zhou, B.; Guo, Q.; Wang, H.; Hang, X.; Zeng, L.; Jia, J.; Bi, H. The cyclopropane fatty acid synthase mediates antibiotic resistance and gastric colonization of Helicobacter pylori (2019), J. Bacteriol., 201, e00374-19 .
[Ma 2019] Ma, Y.; Pan, C.; Wang, Q. Crystal structure of bacterial cyclopropane-fatty-acyl-phospholipid synthase with phospholipid (2019), J. Biochem., 166, 139-147 .